10 reactions in ModelSEED biochemistry, ordered through shared intermediates.

1. ATP + H+ + PRPP => PPi + Phosphoribosyl-ATP
  1-(5-phospho-D-ribosyl)-ATP:diphosphate phospho-alpha-D-ribosyl-transferase, rxn00789; EC 2.4.2.17
2. H2O + Phosphoribosyl-ATP => PPi + 2 H+ + Phosphoribosyl-AMP
  Phosphoribosyl-ATP pyrophosphohydrolase, rxn02834; EC 3.6.1.31; dG'0 -10.1 +/- 1.9 kcal/mol (dGPredictor)
3. H2O + Phosphoribosyl-AMP <=> phosphoribosylformiminoaicar-phosphate
  1-(5-phospho-D-ribosyl)-AMP 1,6-hydrolase, rxn02835; EC 3.5.4.19
4. phosphoribosylformiminoaicar-phosphate <=> phosphoribulosylformimino-AICAR-phosphate
  N-(5'-Phospho-D-ribosylformimino)-5-amino-1- (5''-phospho-D-ribosyl)-4-imidazolecarboxamide ketol-isomerase, rxn03175; EC 5.3.1.16; dG'0 -1.6 +/- 0.3 kcal/mol (eQuilibrator)
5. L-Glutamine + phosphoribulosylformimino-AICAR-phosphate => L-Glutamate + D-erythro-imidazol-glycerol-phosphate + AICAR
  R04558, rxn03135; EC 2.4.2.-, 4.1.3.-, 4.3.2.10
6. D-erythro-imidazol-glycerol-phosphate => H2O + imidazole acetol-phosphate
  D-erythro-1-(Imidazol-4-yl)glycerol 3-phosphate hydro-lyase, rxn02473; EC 4.2.1.19
7. 2-Oxoglutarate + L-histidinol-phosphate <=> L-Glutamate + imidazole acetol-phosphate
  5-Amino-2-oxopentanoate:2-oxoglutarate aminotransferase, rxn02320; EC 2.6.1.9; dG'0 -2.0 +/- 0.0 kcal/mol (openTECR)
8. H2O + H+ + L-histidinol-phosphate => Phosphate + L-Histidinol
  L-Histidinol-phosphate phosphohydrolase, rxn02160; EC 3.1.3.15
9. NAD + L-Histidinol <=> NADH + 3 H+ + L-Histidinal
  L-Histidinol:NAD+ oxidoreductase, rxn02159; EC 1.1.1.23; dG'0 7.6 +/- 0.5 kcal/mol (eQuilibrator)
10. H2O + NAD + L-Histidinal => NADH + 3 H+ + L-Histidine
  L-histidinal:NAD+ oxidoreductase, rxn00863; EC 1.1.1.23

Name of this MetaCyc pathway: L-histidine biosynthesis
Classes: L-histidine Biosynthesis; Proteinogenic Amino Acid Biosynthesis; Amino Acid Biosynthesis
Contained in: superpathway of histidine, purine, and pyrimidine biosynthesis